EC 1.3.3.4: protoporphyrinogen oxidase (BRENDA) (part 9 of 11)

Protein in Saccharomyces cerevisiae: studied in [Poulson 1976, Poulson 1975, Camadro 1982, Matringe 1989a, Matringe 1989b, Camadro 1994, Camadro 1996, Arnould 1997, Le Guen 1999]
Natural substrates and products in Saccharomyces cerevisiae: protoporphyrinogen-IX + 3 O2 -> protoporphyrin-IX + 3 H2O2 (penultimate step of heme and chlorophyll biosynthesis) [Poulson 1976, Poulson 1975, Matringe 1989a, Matringe 1989b, Camadro 1994, Camadro 1996, Arnould 1997, Le Guen 1999]; protoporphyrinogen-IX + 3 O2; comment, then products: penultimate step of heme and chlorophyll biosynthesis protoporphyrin-IX + 3 H2O2 [Camadro 1982]
Substrates and products in Saccharomyces cerevisiae: mesoporphyrinogen-IX + 3 O2 -> mesoporphyrin-IX + 3 H2O2 [Poulson 1976]; protoporphyrinogen-IX + 3 O2 -> protoporphyrin-IX + 3 H2O2 [Poulson 1976, Poulson 1975, Camadro 1982, Matringe 1989a, Matringe 1989b, Camadro 1994, Camadro 1996, Arnould 1997, Le Guen 1999]; mesoporphyrinogen-IX + 3 O2 -> mesoporphyrin-IX + 3 H2O2 (20% of the rate of protoporphyrinogen-IX) [Poulson 1975]; protoporphyrinogen-IX + 3 O2 penultimate step of heme and chlorophyll biosynthesis; products: protoporphyrin-IX + 3 H2O2 [Camadro 1982]
Cofactors in Saccharomyces cerevisiae: flavin [Camadro 1994, Camadro 1996]
Activators (+) in Saccharomyces cerevisiae: cysteine [Poulson 1975]; dithiothreitol [Poulson 1975]; glutathione [Poulson 1975]; fatty acid (required for full activity) [Camadro 1994]
Inhibitors (-) in Saccharomyces cerevisiae: iodoacetamide [Poulson 1976]; inhibited by high salt concentrations [Poulson 1976, Poulson 1975]; p-hydroxymercuribenzoate [Poulson 1976, Poulson 1975]; arsenite (slight inhibition) [Poulson 1975]; Co2+ (inhibitory) [Poulson 1975]; Cu2+ (inhibitory) [Poulson 1975]; heme (noncompetitive, reversible by dilution) [Poulson 1975]; hemin (noncompetitive, reversible by dilution) [Poulson 1975]; iodoacetamide (slight inhibition) [Poulson 1975]; iodoacetate (slight inhibition) [Poulson 1975]; acifluorfen-methyl [Matringe 1989a, Matringe 1989b]; inhibited by peroxidizing herbizides [Matringe 1989a]; [5-(t-butyl)-3-(2,4-dichloro-5-isopropoxyphenyl)-1,3,4-oxadiazol-2-one] (peroxidizing herbizides) [Matringe 1989a]; acifluorfen-methyl (competitive) [Camadro 1994]; inhibited by diphenylether herbicides [Camadro 1994, Camadro 1996]; diphenylene iodonium (competitive with respect to oxygen, strongly pH dependent, maximal at pH 8, inhibition by derivatives) [Arnould 1997]
Ki in Saccharomyces cerevisiae: 0.00001 mM for acifluorfen-methyl [Camadro 1994]; 0.00007 mM for diphenylebeiodonium [Arnould 1997]
KM in Saccharomyces cerevisiae: 0.0048 mM for protoporphyrinogen-IX [Poulson 1975]; 0.0001 mM for protoporphyrinogen-IX [Camadro 1994]; 0.0005-0.0015 mM for O2 [Camadro 1994]; 0.00002 mM for protoporphyrinogen-IX [Camadro 1996]
Specific activity in Saccharomyces cerevisiae: 0.0026 µmol/min/mg (purified enzyme) [Poulson 1975]; 0.67 µmol/min/mg (purified enzyme) [Camadro 1994]; 0.73 µmol/min/mg [Camadro 1996]
Localisation in Saccharomyces cerevisiae: mitochondrion [Poulson 1976, Poulson 1975, Matringe 1989a, Camadro 1996]; mitochondrion (membrane bound) [Matringe 1989b, Arnould 1997]; mitochondrion (lipid bilayer of inner membrane) [Camadro 1994]
Variants in Saccharomyces cerevisiae: K424E (inactive) [Camadro 1996]; L422P (inactive) [Camadro 1996]; L422P/K424E (double mutant, inactive) [Camadro 1996]
Molecular weight in Saccharomyces cerevisiae: 180000 Da (gel filtration) [Poulson 1975]; 55000 Da (SDS-PAGE) [Camadro 1994]; 59670 Da (calculated from amino acid sequence) [Camadro 1996]
pH optimum in Saccharomyces cerevisiae: 7.5 [Poulson 1975]; 7.2 [Camadro 1994]
pH range in Saccharomyces cerevisiae: 6.5-9 [Poulson 1975]
pH stability in Saccharomyces cerevisiae: 4-9.5 (unstable at higher and lower pH) [Poulson 1975]
Thermal stability in Saccharomyces cerevisiae: 40 °C (inactivated above 40°C) [Poulson 1975]
Stability in Saccharomyces cerevisiae: stable on dialysis [Poulson 1976, Poulson 1975]; sensitive towards trypsin and chymotrypsin [Poulson 1975]
Storage in Saccharomyces cerevisiae: -20°C, in 50 mM Tris-HCl in presence of 20% glycerol and 1 mM EDTA, several months, no loss of activity [Poulson 1975]; -80°C, 0.1 M phosphate buffer, 1 mM EDTA, 1 mM dithiothreitol, 0.07 mg/ml phenylmethylsulfonyl fluoride, months, no loss of activity [Arnould 1997]

Protein in Mus musculus: studied in [Ferreira 1987, Dailey 1987, Ferreira 1988a, Ferreira 1988b, Matringe 1989a, Matringe 1989b, Birchfield 1996, Dailey 2002, Shepherd 2005]
Natural substrates and products in Mus musculus: protoporphyrinogen-IX + 3 O2 -> protoporphyrin-IX + 3 H2O2 (penultimate step of heme and chlorophyll biosynthesis) [Ferreira 1987, Dailey 1987, Ferreira 1988a, Ferreira 1988b, Matringe 1989a, Matringe 1989b, Birchfield 1996, Dailey 2002]
Substrates and products in Mus musculus: protoporphyrinogen-IX + 3 O2 -> protoporphyrin-IX + 3 H2O2 [Ferreira 1987, Dailey 1987, Ferreira 1988a, Ferreira 1988b, Matringe 1989a, Matringe 1989b, Birchfield 1996, Dailey 2002, Shepherd 2005]; hematoporphyrinogen-IX + 3 O2 -> hematoporphyrin-IX + 3 H2O2 [Dailey 1987]; mesoporphyrinogen-IX + 3 O2 -> mesoporphyrin-IX + 3 H2O2 [Dailey 1987]
Metals and ions in Mus musculus: no stimulation or inhibition by divalent cations [Dailey 1987]
Activators (+) in Mus musculus: FAD (slight stimulation) [Dailey 1987]; dicoumarol (below 0.015 mM) [Ferreira 1988a]; Ubiquinone-10 (below 0.015 mM) [Ferreira 1988a]; ubiquinone-6 (below 0.015 mM) [Ferreira 1988a]
Inhibitors (-) in Mus musculus: phosphatidylcholine (from egg and soybean) [Ferreira 1987]; FMN [Dailey 1987]; heme [Dailey 1987]; not inhibited by sulfhydryl reagents [Dailey 1987]; N-ethylmaleimide (no inhibition) [Dailey 1987]; N-Methylprotoporphyrin (slight, 11% inhibition at 0.0001 mM) [Dailey 1987]; bilirubin (competitive) [Ferreira 1988a, Ferreira 1988b]; coenzyme Q0 (above 0.03 mM) [Ferreira 1988a]; dicoumarol (above 0.03 mM) [Ferreira 1988a]; menadione (above 0.03 mM) [Ferreira 1988a]; Ubiquinone-10 (above 0.03 mM) [Ferreira 1988a]; ubiquinone-6 (above 0.03 mM) [Ferreira 1988a]; acifluorfen-methyl [Matringe 1989a, Matringe 1989b]; inhibited by peroxidizing herbizides [Matringe 1989a]; [5-(t-butyl)-3-(2,4-dichloro-5-isopropoxyphenyl)-1,3,4-oxadiazol-2-one] (peroxidizing herbizides) [Matringe 1989a]; N-(4-chloro-2-fluoro-5-(propargyloxy)phenyl)-3,4,5,6-tetrahydrophthalimide (S-23142, reversible, Kd: 0.41 nM) [Birchfield 1996]
Ki in Mus musculus: 0.025 mM for bilirubin [Ferreira 1988a, Ferreira 1988b]
KM in Mus musculus: 0.00078 mM for protoporphyrinogen-IX (in phospholipid vesicles) [Ferreira 1987]; 0.002 mM for protoporphyrinogen-IX (in detergent solution in presence of cardiolipin) [Ferreira 1987]; 0.0056 mM for protoporphyrinogen-IX (in detergent solution) [Ferreira 1987]; 0.0056 mM for protoporphyrinogen-IX [Dailey 1987]; 0.09 mM for Mesoporphyrinogen-IX [Dailey 1987]; 0.09 mM for hematoporphyrinogen-IX [Dailey 1987]; 0.0066 mM for protoporphyrinogen-IX [Ferreira 1988a]; 0.125 mM for O2 [Ferreira 1988a]
kcat in Mus musculus: 0.124 s-1 for protoporphyrinogen-IX [Ferreira 1988a]
Specific activity in Mus musculus: 0.038 µmol/min/mg (purified enzyme) [Dailey 1987]; 0.0000007167 µmol/min/mg [Shepherd 2005]
Localisation in Mus musculus: mitochondrion [Dailey 1987, Matringe 1989a, Matringe 1989b, Birchfield 1996, Shepherd 2005]; mitochondrion (lipid bilayer of inner membrane) [Ferreira 1988a, Ferreira 1988b]
Source tissue in Mus musculus: liver [Ferreira 1987, Dailey 1987, Ferreira 1988a, Ferreira 1988b, Matringe 1989a, Matringe 1989b, Birchfield 1996, Dailey 2002, Shepherd 2005]
Subunits in Mus musculus: monomer (gel filtration, SDS-PAGE) [Dailey 1987]
Molecular weight in Mus musculus: 65000 Da (gel filtration, SDS-PAGE) [Dailey 1987]
pH optimum in Mus musculus: 7.1 [Dailey 1987]
pH range in Mus musculus: 6.5-8.5 [Dailey 1987]
Storage in Mus musculus: -80°C, after freezing in liquid nitrogen, no loss of activity within 30 days [Birchfield 1996]
Application in Mus musculus: analysis (advantages of the continuous spectrofluorimetric assay over the discontinuous assay is of importance for both the kinetic characterization of recombinant PPOs and the detection of low concentrations of this enzyme in biological samples) [Shepherd 2005]
Names used in Mus musculus: PPO [Shepherd 2005]

Protein in Abutilon theophrasti: studied in [Chen 2017, Zhao 2020]
Natural substrates and products in Abutilon theophrasti: protoporphyrinogen IX + 3 O2 -> protoporphyrin IX + 3 H2O2 [Zhao 2020]
Inhibitors (-) in Abutilon theophrasti: (E)-4-ethoxy-3-methyl-4-oxobut-2-en-2-yl 2-chloro-4-fluoro-5-(3,4,5,6-tetrahydrophthalimido)benzoate [Chen 2017]; (E)-4-ethoxy-3-methyl-4-oxobut-2-en-2-yl 2-chloro-5-(3,4,5,6-tetrahydrophthalimido)benzoate [Chen 2017]; (E)-4-ethoxy-4-oxobut-2-en-2-yl 2-chloro-4-fluoro-5-(3,4,5,6-tetrahydrophthalimido)benzoate [Chen 2017]; (E)-4-ethoxy-4-oxobut-2-en-2-yl 2-chloro-5-(3,4,5,6-tetrahydrophthalimido)benzoate [Chen 2017]; (E)-4-oxo-4-propoxybut-2-en-1-yl 2-chloro-4-fluoro-5-(3,4,5,6-tetrahydrophthalimido)benzoate [Chen 2017]; (E)-4-oxo-4-propoxybut-2-en-1-yl 2-chloro-5-(3,4,5,6-tetrahydrophthalimido)benzoate [Chen 2017]; 1-(allyloxy)-1-oxopropan-2-yl 2-chloro-4-fluoro-5-(3,4,5,6-tetrahydrophthalimido)benzoate [Chen 2017]; 1-(allyloxy)-1-oxopropan-2-yl 2-chloro-5-(3,4,5,6-tetrahydrophthalimido)benzoate [Chen 2017]; 1-(allyloxy)-2-methyl-1-oxopropan-2-yl 2-chloro-4-fluoro-5-(3,4,5,6-tetrahydrophthalimido)benzoate [Chen 2017]; 1-(allyloxy)-2-methyl-1-oxopropan-2-yl 2-chloro-5-(3,4,5,6-tetrahydrophthalimido)benzoate [Chen 2017]; 1-ethoxy-3-methyl-1-oxobut-2-en-2-yl 2-chloro-4-fluoro-5-(3,4,5,6-tetrahydrophthalimido)benzoate [Chen 2017]; 1-ethoxy-3-methyl-1-oxobut-2-en-2-yl 2-chloro-5-(3,4,5,6-tetrahydrophthalimido)benzoate [Chen 2017]; 1-ethoxy-3-methyl-1-oxobut-3-en-2-yl 2-chloro-4-fluoro-5-(3,4,5,6-tetrahydrophthalimido)benzoate [Chen 2017]; 1-ethoxy-3-methyl-1-oxobut-3-en-2-yl 2-chloro-5-(3,4,5,6-tetrahydrophthalimido)benzoate [Chen 2017]; 2-((allyloxy)carbonyl)allyl 2-chloro-4-fluoro-5-(3,4,5,6-tetrahydrophthalimido)benzoate [Chen 2017]; 2-(allyloxy)-2-oxoethyl 2-chloro-4-fluoro-5-(3,4,5,6-tetrahydrophthalimido)benzoate [Chen 2017]; 2-(allyloxy)-2-oxoethyl 2-chloro-5-(3,4,5,6-tetrahydrophthalimido)benzoate [Chen 2017]; design and synthesis of tetrahydrophthalimidobenzoates as protoporphyrinogen IX oxidase inhibiting herbicides, structure activity relationships, overview. Substitution of a fluorine atom at the 4-position of benzene ring results in better herbicidal activity than that with non-substitution. Among the conjunctional groups, methylene group with more methyl substitutions is the best [Chen 2017]; 1-(1-[[(E)-(1-[3-methoxy-4-[(3-nitropyridin-2-yl)oxy]phenyl]ethylidene)amino]oxy]ethyl)pyrrolidin-2-one [Zhao 2020]; 1-(1-[[(E)-(1-[3-methoxy-4-[(4-nitropyridin-2-yl)oxy]phenyl]ethylidene)amino]oxy]ethyl)pyrrolidin-2-one [Zhao 2020]; 1-(1-[[(E)-(1-[3-[(4-nitropyridin-2-yl)oxy]phenyl]ethylidene)amino]oxy]ethyl)pyrrolidin-2-one [Zhao 2020]
Inhibitors (-) in Abutilon theophrasti: 1-(1-[[(E)-(1-[4-[(3,5-dichloropyridin-2-yl)oxy]phenyl]ethylidene)amino]oxy]ethyl)pyrrolidin-2-one [Zhao 2020]; 1-(1-[[(E)-(1-[4-[(3-bromopyridin-2-yl)oxy]phenyl]ethylidene)amino]oxy]ethyl)pyrrolidin-2-one [Zhao 2020]; 1-(1-[[(E)-(1-[4-[(3-fluoropyridin-2-yl)oxy]phenyl]ethylidene)amino]oxy]ethyl)pyrrolidin-2-one [Zhao 2020]; 1-(1-[[(E)-(1-[4-[(3-methylpyridin-2-yl)oxy]phenyl]ethylidene)amino]oxy]ethyl)pyrrolidin-2-one [Zhao 2020]; 1-(1-[[(E)-(1-[4-[(4-methylpyridin-2-yl)oxy]phenyl]ethylidene)amino]oxy]ethyl)pyrrolidin-2-one [Zhao 2020]; 1-(1-[[(E)-(1-[4-[(5-chloropyridin-2-yl)oxy]phenyl]ethylidene)amino]oxy]ethyl)pyrrolidin-2-one [Zhao 2020]; 1-(1-[[(E)-(1-[4-[(5-methylpyridin-2-yl)oxy]phenyl]ethylidene)amino]oxy]ethyl)pyrrolidin-2-one [Zhao 2020]; 1-(1-[[(E)-(1-[4-[(5-nitropyridin-2-yl)oxy]phenyl]ethylidene)amino]oxy]ethyl)pyrrolidin-2-one [Zhao 2020]; 1-(1-[[(E)-(1-[4-[(6-methylpyridin-2-yl)oxy]phenyl]ethylidene)amino]oxy]ethyl)pyrrolidin-2-one [Zhao 2020]; 1-(1-[[(E)-[1-[3-methoxy-4-(pyridin-2-yloxy)phenyl]ethylidene]amino]oxy]ethyl)pyrrolidin-2-one [Zhao 2020]; 1-(1-[[(E)-[1-[4-(pyridin-2-yloxy)phenyl]ethylidene]amino]oxy]ethyl)pyrrolidin-2-one [Zhao 2020]; 1-[1-([(E)-[1-(3-methoxy-4-[[5-(trifluoromethyl)pyridin-2-yl]oxy]phenyl)ethylidene]amino]oxy)ethyl]pyrrolidin-2-one [Zhao 2020]; 1-[1-([(E)-[1-(3-[[3-(trifluoromethyl)pyridin-2-yl]oxy]phenyl)ethylidene]amino]oxy)ethyl]pyrrolidin-2-one [Zhao 2020]; 1-[1-([(E)-[1-(3-[[5-(trifluoromethyl)pyridin-2-yl]oxy]phenyl)ethylidene]amino]oxy)ethyl]pyrrolidin-2-one [Zhao 2020]; 1-[1-([(E)-[1-(4-[[3-(trifluoromethyl)pyridin-2-yl]oxy]phenyl)ethylidene]amino]oxy)ethyl]pyrrolidin-2-one [Zhao 2020]; 1-[1-([(E)-[1-(4-[[5-(trifluoromethyl)pyridin-2-yl]oxy]phenyl)ethylidene]amino]oxy)ethyl]pyrrolidin-2-one [Zhao 2020]; oxyfluorfen (IC50 of 0.043 mg/l) [Zhao 2020]
Source tissue in Abutilon theophrasti: leaf [Chen 2017]
Names used in Abutilon theophrasti: protoporphyrinogen IX oxidase [Chen 2017]; PPO [Zhao 2020]; protoporphyrinogen oxidase [Zhao 2020]

Protein in Brassica rapa subsp. oleifera: studied in [Lei 2009]
Natural substrates and products in Brassica rapa subsp. oleifera: protoporphyrinogen IX + 3 O2 -> protoporphyrin + 3 H2O2 [Lei 2009]
Inhibitors (-) in Brassica rapa subsp. oleifera: 2,2'-[[4-(5,7-dimethyl-4-oxo-4,7-dihydro-3H-pyrazolo[3,4-d][1,2,3]triazin-3-yl)-5-fluorobenzene-1,2-diyl]bis(oxy)]bis(N-prop-2-en-1-ylacetamide) [Lei 2009]; 2,2'-[[4-(5,7-dimethyl-4-oxo-4,7-dihydro-3H-pyrazolo[3,4-d][1,2,3]triazin-3-yl)-5-fluorobenzene-1,2-diyl]bis(oxy)]bis(N-prop-2-yn-1-ylacetamide) [Lei 2009]; 2,2'-[[4-fluoro-5-(4-oxo-6-prop-2-en-1-yl-4,6-dihydro-3H-pyrazolo[3,4-d][1,2,3]triazin-3-yl)benzene-1,2-diyl]bis(oxy)]bis(N-prop-2-en-1-ylacetamide) [Lei 2009]; 2,2'-[[4-fluoro-5-(4-oxo-6-prop-2-en-1-yl-4,6-dihydro-3H-pyrazolo[3,4-d][1,2,3]triazin-3-yl)benzene-1,2-diyl]bis(oxy)]bis(N-prop-2-yn-1-ylacetamide) [Lei 2009]; 2,2'-[[4-fluoro-5-(4-oxo-6-propyl-4,6-dihydro-3H-pyrazolo[3,4-d][1,2,3]triazin-3-yl)benzene-1,2-diyl]bis(oxy)]bis(N-prop-2-en-1-ylacetamide) [Lei 2009]; 2,2'-[[4-fluoro-5-(4-oxo-6-propyl-4,6-dihydro-3H-pyrazolo[3,4-d][1,2,3]triazin-3-yl)benzene-1,2-diyl]bis(oxy)]bis(N-prop-2-yn-1-ylacetamide) [Lei 2009]; 2,2'-[[4-fluoro-5-(4-oxo-7-prop-2-en-1-yl-4,7-dihydro-3H-pyrazolo[3,4-d][1,2,3]triazin-3-yl)benzene-1,2-diyl]bis(oxy)]bis(N-prop-2-en-1-ylacetamide) [Lei 2009]; 2,2'-[[4-fluoro-5-(4-oxo-7-prop-2-en-1-yl-4,7-dihydro-3H-pyrazolo[3,4-d][1,2,3]triazin-3-yl)benzene-1,2-diyl]bis(oxy)]bis(N-prop-2-yn-1-ylacetamide) [Lei 2009]; 2,2'-[[4-fluoro-5-(4-oxo-7-propyl-4,7-dihydro-3H-pyrazolo[3,4-d][1,2,3]triazin-3-yl)benzene-1,2-diyl]bis(oxy)]bis(N-prop-2-en-1-ylacetamide) [Lei 2009]; 2,2'-[[4-fluoro-5-(4-oxo-7-propyl-4,7-dihydro-3H-pyrazolo[3,4-d][1,2,3]triazin-3-yl)benzene-1,2-diyl]bis(oxy)]bis(N-prop-2-yn-1-ylacetamide) [Lei 2009]; 2,2'-[[4-fluoro-5-(7-methyl-4-oxo-4,7-dihydro-3H-pyrazolo[3,4-d][1,2,3]triazin-3-yl)benzene-1,2-diyl]bis(oxy)]bis(N-prop-2-en-1-ylacetamide) [Lei 2009]; 2,2'-[[4-fluoro-5-(7-methyl-4-oxo-4,7-dihydro-3H-pyrazolo[3,4-d][1,2,3]triazin-3-yl)benzene-1,2-diyl]bis(oxy)]bis(N-prop-2-yn-1-ylacetamide) [Lei 2009]; 2,2'-[[4-fluoro-5-(7-methyl-4-oxo-4,7-dihydro-3H-pyrazolo[3,4-d][1,2,3]triazin-3-yl)benzene-1,2-diyl]bis(oxy)]bis(N-propylacetamide) [Lei 2009]; 2,2'-[[4-fluoro-5-[7-methyl-4-oxo-5-(trifluoromethyl)-4,7-dihydro-3H-pyrazolo[3,4-d][1,2,3]triazin-3-yl]benzene-1,2-diyl]bis(oxy)]bis(N-prop-2-en-1-ylacetamide) [Lei 2009]; 2,2'-[[4-fluoro-5-[7-methyl-4-oxo-5-(trifluoromethyl)-4,7-dihydro-3H-pyrazolo[3,4-d][1,2,3]triazin-3-yl]benzene-1,2-diyl]bis(oxy)]bis(N-prop-2-yn-1-ylacetamide) [Lei 2009]; 2-(3-oxo-4-prop-2-yn-1-yl-3,4-dihydro-2H-1,4-benzoxazin-6-yl)-4,5,6,7-tetrahydro-1H-isoindole-1,3(2H)-dione [Lei 2009]
Inhibitors (-) in Brassica rapa subsp. oleifera: 3-(4-chloro-2-fluoro-5-hydroxyphenyl)-7-methyl-3,7-dihydro-4H-pyrazolo[3,4-d][1,2,3]triazin-4-one [Lei 2009]; 3-(4-chloro-2-fluoro-5-methoxyphenyl)-7-methyl-3,7-dihydro-4H-pyrazolo[3,4-d][1,2,3]triazin-4-one [Lei 2009]; 3-(4-chloro-2-fluoro-5-propoxyphenyl)-7-methyl-3,7-dihydro-4H-pyrazolo[3,4-d][1,2,3]triazin-4-one [Lei 2009]; 3-(4-chloro-5-ethoxy-2-fluorophenyl)-7-methyl-3,7-dihydro-4H-pyrazolo[3,4-d][1,2,3]triazin-4-one [Lei 2009]; 3-(5-butoxy-4-chloro-2-fluorophenyl)-7-methyl-3,7-dihydro-4H-pyrazolo[3,4-d][1,2,3]triazin-4-one [Lei 2009]; 3-[4-chloro-2-fluoro-5-(pentyloxy)phenyl]-7-methyl-3,7-dihydro-4H-pyrazolo[3,4-d][1,2,3]triazin-4-one [Lei 2009]; 3-[4-chloro-2-fluoro-5-(prop-2-en-1-yloxy)phenyl]-5,7-dimethyl-3,7-dihydro-4H-pyrazolo[3,4-d][1,2,3]triazin-4-one [Lei 2009]; 3-[4-chloro-2-fluoro-5-(prop-2-en-1-yloxy)phenyl]-6-prop-2-en-1-yl-3,6-dihydro-4H-pyrazolo[3,4-d][1,2,3]triazin-4-one [Lei 2009]; 3-[4-chloro-2-fluoro-5-(prop-2-en-1-yloxy)phenyl]-7-methyl-3,7-dihydro-4H-pyrazolo[3,4-d][1,2,3]triazin-4-one [Lei 2009]; 3-[4-chloro-2-fluoro-5-(prop-2-en-1-yloxy)phenyl]-7-prop-2-en-1-yl-3,7-dihydro-4H-pyrazolo[3,4-d][1,2,3]triazin-4-one [Lei 2009]; 3-[4-chloro-2-fluoro-5-(prop-2-yn-1-yloxy)phenyl]-5,7-dimethyl-3,7-dihydro-4H-pyrazolo[3,4-d][1,2,3]triazin-4-one [Lei 2009]; 3-[4-chloro-2-fluoro-5-(prop-2-yn-1-yloxy)phenyl]-6-prop-2-en-1-yl-3,6-dihydro-4H-pyrazolo[3,4-d][1,2,3]triazin-4-one [Lei 2009]; 3-[4-chloro-2-fluoro-5-(prop-2-yn-1-yloxy)phenyl]-7-methyl-3,7-dihydro-4H-pyrazolo[3,4-d][1,2,3]triazin-4-one [Lei 2009]; 3-[4-chloro-2-fluoro-5-(prop-2-yn-1-yloxy)phenyl]-7-methyl-5-(trifluoromethyl)-3,7-dihydro-4H-pyrazolo[3,4-d][1,2,3]triazin-4-one [Lei 2009]; 3-[4-chloro-2-fluoro-5-(prop-2-yn-1-yloxy)phenyl]-7-prop-2-en-1-yl-3,7-dihydro-4H-pyrazolo[3,4-d][1,2,3]triazin-4-one [Lei 2009]; 3-[4-chloro-2-fluoro-5-[(2-methoxyethoxy)methoxy]phenyl]-7-methyl-3,7-dihydro-4H-pyrazolo[3,4-d][1,2,3]triazin-4-one [Lei 2009]; 3-[4-chloro-5-[(2-chloroprop-2-en-1-yl)oxy]-2-fluorophenyl]-7-methyl-3,7-dihydro-4H-pyrazolo[3,4-d][1,2,3]triazin-4-one [Lei 2009]; 3-[4-chloro-5-[(3-chloroprop-2-en-1-yl)oxy]-2-fluorophenyl]-7-methyl-3,7-dihydro-4H-pyrazolo[3,4-d][1,2,3]triazin-4-one [Lei 2009]; protoporphyrinogen oxidase inhibitor activities by quantitative structure-activity relationship analysis and molecular modelling, overview. Quantitative prediction of the herbicidal activities [Lei 2009]; [2-chloro-4-fluoro-5-(7-methyl-4-oxo-4,7-dihydro-3H-pyrazolo[3,4-d][1,2,3]triazin-3-yl)phenoxy]acetonitrile [Lei 2009]
Ki in Brassica rapa subsp. oleifera: pI50 values of H-pyrazolo[3,4-d][1,2,3]triazin-4-one derivative inhibitors, overview [Lei 2009]
Localisation in Brassica rapa subsp. oleifera: etioplast [Lei 2009]
Source tissue in Brassica rapa subsp. oleifera: leaf [Lei 2009]

Protein in Arabidopsis thaliana: studied in [de Pater 2013]; PPOX1 (P55826) [Zhang 2014]; PPOX1 (P55826) (ecotype Col-0) [Yoon 2019]
Natural substrates and products in Arabidopsis thaliana: enzyme PPO1 directly interacts with proteins MORF2, MORF9, or MORF8, interaction analysis, overview. The RNA editing function of PPO1 depends on its interaction with MORFs [Zhang 2014]; protoporphyrinogen IX + 3 O2 -> protoporphyrin IX + 3 H2O2 [Yoon 2019]
Cofactors in Arabidopsis thaliana: FAD [Zhang 2014, Yoon 2019]
Inhibitors (-) in Arabidopsis thaliana: saflufenacil [Yoon 2019]; tiafenacil [Yoon 2019]
IC50 in Arabidopsis thaliana: 0.0000293 mM for tiafenacil (pH and temperature not specified in the publication) [Yoon 2019]; 0.0000373 mM for saflufenacil (pH and temperature not specified in the publication) [Yoon 2019]
KM in Arabidopsis thaliana: 0.0096 mM for protoporphyrinogen IX (pH and temperature not specified in the publication) [Yoon 2019]
kcat in Arabidopsis thaliana: 0.117 s-1 for protoporphyrinogen IX (pH and temperature not specified in the publication) [Yoon 2019]
kcat/KM in Arabidopsis thaliana: 12.2 mM-1 s-1 for protoporphyrinogen IX (pH and temperature not specified in the publication) [Yoon 2019]
Function in Arabidopsis thaliana: evolution (because of their importance in catalyzing protoporphyrinogen IX oxidation, the FAD, membrane, and substrate binding domains of PPO1 and PPO2 are largely conserved in species from plants to animals) [Zhang 2014]; malfunction (disruption of protoporphyrinogen IX oxidase 1 (PPO1) causes RNA editing defects in 18 of 34 known plastid RNA target sites, especially those encoded by NADH dehydrogenase-like complex (ndh) genes. Except for the ndhB-746 site, the editing efficiencies of all sites in ndhB, ndhD, ndhF, and ndhG transcripts are reduced to different extents in ppo1 compared with the wild-type, disruption of PPO1 leads to a complete loss of editing of the ndhD-2 site, where ACG is partly edited into the translation start codon AUG in the wild-type. Disruption of PPO1 severely impairs seedling growth, chlorophyll synthesis, and NDH complex accumulation. Loss of FAD or substrate binding of PPO1 does not affect RNA editing. Isozyme PPO2 expression does not compensate for the loss of PPO1 function) [Zhang 2014]; metabolism (enzyme PPO1 is the last enzyme in the common pathway to chlorophyll and heme biosynthesis) [Zhang 2014]; physiological function (the role for PPO1 does not only involve tetrapyrrole biosynthesis but also distinct regulation of plastid RNA editing in higher plants. PPO1 interacts with plastid-localized MORF proteins, which in turn, additionally interact with two PPR proteins, chlororespiratory reduction 28 (CRR28) and organelle transcript processing 82 (OTP82), and a DYW domain-containing protein, DYW1. The interaction with MORFs is critical for the RNA editing function of PPO1. The catalytic activity of PPO1 requires efficient FAD and protoporphyrinogen IX binding) [Zhang 2014]
Expression in Arabidopsis thaliana: up-regulated (gene PPO1 is induced by light and ubiquitously expressed in plant tissues) [Zhang 2014]
Localisation in Arabidopsis thaliana: chloroplast [Zhang 2014, Yoon 2019]
Source tissue in Arabidopsis thaliana: leaf [Zhang 2014]
Variants in Arabidopsis thaliana: design of zinc finger nucleases (ZNFs)-mediated for induction of double-strand breaks at the intended recombination site enhancing the frequency of natural protoporphyrinogen oxidase (PPO) gene targeting at an artificial target locus using Agrobacterium tumefaciens-mediated floral dip transformation. The natural protoporphyrinogen oxidase gene can be conveniently utilized for gene targeting experiments. Wild-type Arabidopsis thaliana plants and plants expressing the ZFNs are transformed via floral dip transformation with a repair T-DNA with an incomplete PPO gene, missing the 5' coding region but containing two mutations rendering the enzyme insensitive to the herbicide butafenacil as well as an extra KpnI site for molecular analysis of gene targeting events. Selection on butafenacil. Analysis of repairing events, overview. One plant line contains a PPO gene repaired only at the 5' end via homologous recombination. Most plant lines contain extra randomly integrated T-DNA copies. Two plant lines do not contain extra T-DNAs, and the repaired PPO genes in these lines are transmitted to the next generation in a Mendelian fashion. Analysis of progeny gene-targeting plants [de Pater 2013]; S305L (the amino acid exchange causes an insensitivity for the herbicide butafenacil and a KpnI site for detection of gene targeting events) [de Pater 2013]; Y426M (the amino acid exchange causes an insensitivity for the herbicide butafenacil and a KpnI site for detection of gene targeting events) [de Pater 2013]; construction of a series of Arabidopsis thaliana PPO1 truncations (named D1-8) mutants and interaction analysis of PPO1 mutants with MORF proteins. The N-terminal portion (amino acid residues 113-157, D6) of PPO1 is sufficient for the interaction with MORF2 and MORF9, and the deletion of amino acid residues 136-157 (DELTA22aa) completely abolishes this interaction. indicating that this 22-aa region of PPO1 is critical for the interaction with MORF proteins but not sufficient. MORF2 and MORF9 interact with PPO1 through their N-terminal fragments. Construction of PPO1 with truncations in the FAD binding domain (amino acids 63-69, DELTAFAD) or two substrate binding sites (amino acids 389-395, DELTAS1 and amino acids 403-409, DELTAS2) into ppo1-1. None of the transgenes can rescue the lethal phenotype of the ppo1-1 homozygote, although the transcript level of mutant PPO1 is similar to that of endogenous PPO1 in the wild-type, confirming that the catalytic activity of PPO1 requires efficient FAD and protoporphyrinogen IX binding and indicating that PPO2 expression does not compensate for the loss of PPO1 function [Zhang 2014]
Subunits in Arabidopsis thaliana: monomer (1 * 52000, SDS-PAGE) [Yoon 2019]; monomer (1 * 53100, calculated from amino acid sequence) [Yoon 2019]
Cloning in Arabidopsis thaliana: gene PPO, structures of the wild-type genomic PPO locus, a T-DNA repair gene-targeting construct, and the targeted PPO locus, overview [de Pater 2013]; gene PPO1, recombinant coexpression of GFP-tagged enzyme PPO1 with HA-tagged MORF2 or MORF9 proteins, all under control of the CaMV 35S promoter, in Arabidopsis thaliana, Coexpression of the N-terminal YFP fusion of PPO1 (YFPNPPO1) and the C-terminal YFP fusion of MORF2, MORF9, or MORF8 (i.e. MORF2-YFPC, MORF9-YFPC, orMORF8-YFPC) reconstituting a functional YFP in chloroplasts [Zhang 2014]; expressed in Escherichia coli strain BT3 [Yoon 2019]
Names used in Arabidopsis thaliana: PPO [de Pater 2013]; PPO1 [Zhang 2014, Yoon 2019]; ppo1-1 [Zhang 2014]; protoporphyrinogen IX oxidase 1 [Zhang 2014]; Salk_143057 [Zhang 2014]; hemY [Yoon 2019]; protoporphyrinogen IX oxidase [Yoon 2019]

Protein in Eclipta prostrata: studied in [Zhang 2010]
Inhibitors (-) in Eclipta prostrata: 2-(2,4-dichloro-5-propoxyphenyl)-2,3,4,5,6,7-hexahydro-1H-isoindol-1-one [Zhang 2010]; 2-(3-amino-4-chlorophenyl)-2,3,4,5,6,7-hexahydro-1H-isoindol-1-one [Zhang 2010]; 2-(4-bromo-2-fluoro-5-hydroxyphenyl)-3-(prop-2-en-1-yloxy)-2,3,4,5,6,7-hexahydro-1H-isoindol-1-one [Zhang 2010]; 2-(4-bromo-2-fluoro-5-hydroxyphenyl)-3-hydroxy-2,3,4,5,6,7-hexahydro-1H-isoindol-1-one [Zhang 2010]; 2-(4-chloro-2-ethoxy-5-nitrophenyl)-3-hydroxy-2,3,4,5,6,7-hexahydro-1H-isoindol-1-one [Zhang 2010]; 2-(4-chloro-2-fluoro-5-methoxyphenyl)-3-hydroxyoctahydro-1H-isoindol-1-one [Zhang 2010]; 2-(4-chloro-2-fluoro-5-methoxyphenyl)-3-methoxy-2,3,4,5,6,7-hexahydro-1H-isoindol-1-one [Zhang 2010]; 2-(4-chloro-2-fluoro-5-methoxyphenyl)hexahydro-1H-isoindole-1,3(2H)-dione [Zhang 2010]; 2-(4-chloro-2-fluoro-5-propoxy-phenyl)-2,3,4,5,6,7-hexahydro-isoindol-1-one [Zhang 2010]; 2-(4-chloro-5-ethoxy-2-fluorophenyl)-2,3,4,5,6,7-hexahydro-1H-isoindol-1-one [Zhang 2010]; 2-(5-allyloxy-4-chloro-2-fluorophenyl)-2,3,4,5,6,7-hexahydro-isoindol-1-one [Zhang 2010]; 2-[2,4-dichloro-5-(prop-2-en-1-yloxy)phenyl]-3-hydroxy-2,3,4,5,6,7-hexahydro-1H-isoindol-1-one [Zhang 2010]; 2-[4-chloro-2-fluoro-5-(prop-2-en-1-yloxy)phenyl]-3-(prop-2-en-1-yloxy)-2,3,4,5,6,7-hexahydro-1H-isoindol-1-one [Zhang 2010]; 2-[4-chloro-2-fluoro-5-(prop-2-en-1-yloxy)phenyl]-3-hydroxy-2,3,4,5,6,7-hexahydro-1H-isoindol-1-one [Zhang 2010]; 2-[4-chloro-2-fluoro-5-(prop-2-en-1-yloxy)phenyl]-3-hydroxyoctahydro-1H-isoindol-1-one [Zhang 2010]; 2-[4-chloro-2-fluoro-5-(prop-2-yn-1-yloxy)phenyl]-3-hydroxyoctahydro-1H-isoindol-1-one [Zhang 2010]; 2-[4-chloro-2-fluoro-5-(propan-2-yloxy)phenyl]-2,3,4,5,6,7-hexahydro-1H-isoindol-1-one [Zhang 2010]; 2-[4-chloro-5-(cyclopentyloxy)-2-fluorophenyl]-3-hydroxyoctahydro-1H-isoindol-1-one [Zhang 2010]; 2-{4-chloro-2-fluoro-5-[(3-fluorobenzyl)oxy]phenyl}-3-hydroxy-2,3,4,5,6,7-hexahydro-1H-isoindol-1-one [Zhang 2010]; 2-{4-chloro-5-[(3-chlorobenzyl)oxy]-2-fluorophenyl}-3-(prop-2-en-1-yloxy)-2,3,4,5,6,7-hexahydro-1H-isoindol-1-one [Zhang 2010]; 2-{4-chloro-5-[(3-chlorobenzyl)oxy]-2-fluorophenyl}-3-ethoxy-2,3,4,5,6,7-hexahydro-1H-isoindol-1-one [Zhang 2010]; 2-{4-chloro-5-[(3-chlorobenzyl)oxy]-2-fluorophenyl}-3-methoxy-2,3,4,5,6,7-hexahydro-1H-isoindol-1-one [Zhang 2010]; 4-chloro-phthalimide [Zhang 2010]; chlorphthalim [Zhang 2010]; ethyl 2-[2-chloro-4-fluoro-5-(1-hydroxy-3-oxooctahydro-2H-isoindol-2-yl)phenoxy]propanoate [Zhang 2010]; ethyl 2-[2-chloro-5-(1,3-dioxooctahydro-2H-isoindol-2-yl)-4-fluorophenoxy]propanoate [Zhang 2010]
Inhibitors (-) in Eclipta prostrata: ethyl [2-chloro-4-fluoro-5-(1-hydroxy-3-oxooctahydro-2H-isoindol-2-yl)phenoxy]acetate [Zhang 2010]; ethyl [2-chloro-5-(1,3-dioxooctahydro-2H-isoindol-2-yl)-4-fluorophenoxy]acetate [Zhang 2010]; design, syntheses and crystal structures of N-phenyl pyrrolidin-2-ones and N-phenyl-1H-pyrrol-2-ones as protoporphyrinogen oxidase inhibitors, quantitative structure-activity relationships, overview [Zhang 2010]; oxadiargyl (derived from chlorphthalim) [Zhang 2010]; oxadiazon (derived from chlorphthalim) [Zhang 2010]; pentoxazone (derived from chlorphthalim) [Zhang 2010]; sulfentrazone (derived from chlorphthalim) [Zhang 2010]
Names used in Eclipta prostrata: PPO [Zhang 2010]

References:
[Ferreira 1987] Ferreira, G.C.; Dailey, H.A. Reconstitution of the two terminal enzymes of the heme biosynthetic pathway into phospholipid vesicles (1987), J. Biol. Chem., 262, 4407-4412.
[Poulson 1976] Poulson, R. The enzymic conversion of protoporphyrinogen IX to protoporphyrin IX in mammalian mitochondria (1976), J. Biol. Chem., 251, 3730-3733.
[Poulson 1975] Poulson, R.; Polglase, W.J. The enzymic conversion of protoporphyrinogen IX to protoporphyrin IX. Protoporphyrinogen oxidase activity in mitochondrial extracts of Saccharomyces cerevisiae (1975), J. Biol. Chem., 250, 1269-1274.
[Camadro 1982] Camadro, J.M.; Urban-Grimal, D.; Labbe, P. A new assay for protoporphyrinogen oxidase - evidence for a total deficiency in that activity in a heme-less mutant of Saccharomyces cerevisiae (1982), Biochem. Biophys. Res. Commun., 106, 724-730.
[Dailey 1987] Dailey, H.A.; Karr, S.W. Purification and characterization of murine protoporphyrinogen oxidase (1987), Biochemistry, 26, 2697-2701.
[Ferreira 1988a] Ferreira, G.C.; Dailey, H.A. Mouse protoporphyrinogen oxidase. Kinetic parameters and demonstration of inhibition by bilirubin (1988), Biochem. J., 250, 597-603.
[Ferreira 1988b] Ferreira, G.C.; Andrew, T.L.; Karr, S.W.; Dailey, H.A. Organization of the terminal two enzymes of the heme biosynthetic pathway. Orientation of protoporphyrinogen oxidase and evidence for a membrane complex (1988), J. Biol. Chem., 263, 3835-3839.
[Matringe 1989a] Matringe, M.; Camadro, J.M.; Labbe, P.; Scalla, R. Protoporphyrinogen oxidase inhibition by three peroxidizing herbicides: oxadiazon, LS 82-556 and M&B 39279 (1989), FEBS Lett., 245, 35-38.
[Matringe 1989b] Matringe, M.; Camadro, J.M.; Labbe, P.; Scalla, R. Protoporphyrinogen oxidase as a molecular target for diphenyl ether herbicides (1989), Biochem. J., 260, 231-235.
[Camadro 1994] Camadro, J.M.; Thome, F.; Brouillet, N.; Labbe, P. Purification and properties of protoporphyrinogen oxidase from the yeast Saccharomyces cerevisiae: mitochondrial location and evidence for a precursor form of the protein (1994), J. Biol. Chem., 269, 32085-32091.
[Birchfield 1996] Birchfield, N.B.; Casida, J.E. Protoporphyrinogen oxidase: high affinity tetrahydrophthalimide radioligand for the inhibitor/herbicide-binding site in mouse liver mitochondria (1996), Chem. Res. Toxicol., 9, 1135-1139.
[Camadro 1996] Camadro, J.M.; Labbe, P. Cloning and characterization of the yeast HEM14 gene coding for protoporphyrinogen oxidase, the molecular target of diphenyl ether-type herbicides (1996), J. Biol. Chem., 271, 9120-9128.
[Arnould 1997] Arnould, S.; Berthon, J.L.; Hubert, C.; Dias, M.; Cibert, C.; Mornet, R.; Camadro, J.M. Kinetics of protoporphyrinogen oxidase inhibition by diphenyleneiodonium derivatives (1997), Biochemistry, 36, 10178-10184.
[Le Guen 1999] Le Guen, L.; Santos, R.; Camadro, J.M. Functional analysis of the hemK gene product involvement in protoporphyrinogen oxidase activity in yeast (1999), FEMS Microbiol. Lett., 173, 175-182.
[Dailey 2002] Dailey, T.A.; McManus, J.F.; Dailey, H.A. Characterization of the mouse protoporphyrinogen oxidase gene (2002), Cell. Mol. Biol., 48, 61-69.
[Shepherd 2005] Shepherd, M.; Dailey, H.A. A continuous fluorimetric assay for protoporphyrinogen oxidase by monitoring porphyrin accumulation (2005), Anal. Biochem., 344, 115-121.
[Lei 2009] Lei, B.; Li, J.; Lu, J.; Du, J.; Liu, H.; Yao, X. Rational prediction of the herbicidal activities of novel protoporphyrinogen oxidase inhibitors by quantitative structure-activity relationship model based on docking-guided active conformation (2009), J. Agric. Food Chem., 57, 9593-9598.
[Zhang 2010] Zhang, L.; Tan, Y.; Wang, N.X.; Wu, Q.Y.; Xi, Z.; Yang, G.F. Design, syntheses and 3D-QSAR studies of novel N-phenyl pyrrolidin-2-ones and N-phenyl-1H-pyrrol-2-ones as protoporphyrinogen oxidase inhibitors (2010), Bioorg. Med. Chem., 18, 7948-7956.
[Chen 2017] Chen, L.; Zhang, Y.; Yu, H.; Cui, D.; Li, B. Tetrahydrophthalimidobenzoates as protoporphyrinogen IX oxidase inhibiting herbicides (2017), Pestic. Biochem. Physiol., 139, 40-45 .
[de Pater 2013] de Pater, S.; Pinas, J.E.; Hooykaas, P.J.; van der Zaal, B.J. ZFN-mediated gene targeting of the Arabidopsis protoporphyrinogen oxidase gene through Agrobacterium-mediated floral dip transformation (2013), Plant Biotechnol. J., 11, 510-515 .
[Zhang 2014] Zhang, F.; Tang, W.; Hedtke, B.; Zhong, L.; Liu, L.; Peng, L.; Lu, C.; Grimm, B.; Lin, R. Tetrapyrrole biosynthetic enzyme protoporphyrinogen IX oxidase 1 is required for plastid RNA editing (2014), Proc. Natl. Acad. Sci. USA, 111, 2023-2028 .
[Zhao 2020] Zhao, L.X.; Hu, J.J.; Wang, Z.X.; Yin, M.L.; Zou, Y.L.; Gao, S.; Fu, Y.; Ye, F. Novel phenoxy-(trifluoromethyl)pyridine-2-pyrrolidinone-based inhibitors of protoporphyrinogen oxidase Design, synthesis, and herbicidal activity (2020), Pestic. Biochem. Physiol., 170, 104684 .
[Yoon 2019] Yoon, J.; Han, Y.; Ahn, Y.O.; Hong, M.K.; Sung, S.K. Characterization of HemY-type protoporphyrinogen IX oxidase genes from cyanobacteria and their functioning in transgenic Arabidopsis (2019), Plant Mol. Biol., 101, 561-574 .